Pseudomonas aeruginosa UCBPP-PA14 (BioModels MODEL2106110001): Pentose phosphate pathway
Organism: Pseudomonas aeruginosa UCBPP-PA14
20 reactions and 21 genes.

1. glucose 1-dehydrogenase (NADP) extracellular (rxn13834)
   NADP [cytosol] + D-Glucose [extracellular] => NADPH [cytosol] + H+ [cytosol] + Gluconolactone [extracellular]
   Genes: gcd
   Note: *JAB 04/05/14 - PA2290 is gcd, a quinoprotein-specific glucose dehydrogenase; *JAB added subsystem Closed in the default model.

2. Gluconolactonase (rxn13836)
   H2O [cytosol] + Gluconolactone [extracellular] <=> H+ [cytosol] + GLCN [extracellular]
   Genes: PA14_09550 or PA14_47490
   Note: *JAB 04/05/14 - This reaction is not shown to exist in KEGG, but matters to gluconate/2-ketogluconate accumulation. PA1293 and PA1740 (orig genes from older models) are both hypothetical proteins; new gene periplasmic PA4204 shows gluconolactonase activity (Tarighi et al. 2008). PA1293 shows moderate similarity to Marinobacter gluconolactonase (58% I, 7e-145), PA1740 shows little similarity to anything but other hypothetical proteins, so removing from GPR;*ASB 03/26/14 - tentative subsystem assignment

3. 2-dehydro-D-gluconate reductase extracellular (NADPH) (irreversible) (rxn13790)
   FAD [cytosol] + GLCN [extracellular] => 2-Dehydro-D-gluconate [extracellular] + FADH2 [cytosol]
   Genes: PA14_35300 and gnd and PA14_35270
   Note: *JAB 07/31/14 - added KEGG subsystem assignment; JAB 06/30/14 - found paper indicating 3 subunit enzyme in Pseudomonads, FAD cofactor preference (added PA2266) - switched rxn13790 for rxn01279 accordingly; *JCT 02/17/14 I suggest this reaction is irreversible

4. 2-dehydro-D-gluconate reductase (NADH) (rxn07967), EC 1.1.1.215
   NADH [cytosol] + H+ [cytosol] + 2-Dehydro-D-gluconate [extracellular] <=> NAD [cytosol] + GLCN [extracellular]
   Genes: PA14_13500
   Note: *LJD 12/12/18 - replaced rJB00279 with rxn07967 from seed. Same reaction slightly different name. JAB 07/09/14 - made reaction extracellular (really periplasmic); JAB 04/05/14 - added when investigating accumulation of gluconate/2-ketogluconate and problems in aerobic metabolism, 2-dehydro-d-gluconate to gluconate direction preferred according to Metacyc, listed as multidirectional in KEGG

5. Deoxyribokinase (rxn01987), EC 2.7.1.15
   ADP + deoxyribose-5-phosphate <=> ATP + Thyminose  (cytosol)
   Genes: rbsK
   Note: *JAB 01/16/14 - need to check source of this reaction (in Burk as well)

6. ribokinase (rxn00772), EC 2.7.1.15
   ATP + D-Ribose <=> ADP + ribose-5-phosphate  (cytosol)
   Genes: rbsK

7. ribose-5-phosphate isomerase (rxn00777), EC 5.3.1.6
   ribose-5-phosphate <=> D-Ribulose5-phosphate  (cytosol)
   Genes: rpiA

8. Ribulose 5-phosphate 3-epimerase (rxn01116), EC 5.1.3.1
   D-Ribulose5-phosphate <=> D-Xylulose5-phosphate  (cytosol)
   Genes: rpe

9. transketolase (rxn01200), EC 2.2.1.1
   Glyceraldehyde3-phosphate + Sedoheptulose7-phosphate <=> ribose-5-phosphate + D-Xylulose5-phosphate  (cytosol)
   Genes: tktA

10. phosphoribosylpyrophosphate synthetase (rxn00770), EC 2.7.6.1
   ATP + ribose-5-phosphate <=> AMP + PRPP  (cytosol)
   Genes: prs

11. Transketolase (rxn00785), EC 2.2.1.1
   D-fructose-6-phosphate + Glyceraldehyde3-phosphate <=> D-Xylulose5-phosphate + D-Erythrose4-phosphate  (cytosol)
   Genes: tktA

12. transaldolase (rxn01333), EC 2.2.1.2
   Glyceraldehyde3-phosphate + Sedoheptulose7-phosphate <=> D-fructose-6-phosphate + D-Erythrose4-phosphate  (cytosol)
   Genes: tal

13. Dehydrogluconokinase (rxn01921), EC 2.7.1.13
   ATP + 2-Dehydro-D-gluconate <=> ADP + 6-Phospho-2-dehydro-D-gluconate  (cytosol)
   Genes: kguK
   Note: *JAB 04/05/14 - this reaction may only go in the forward direction (indicated as so in KEGG and 'forward preferred' in MetaCyc

14. PGLCNDH (rxn01475), EC 1.1.1.43
   NADPH + H+ + 6-Phospho-2-dehydro-D-gluconate => NADP + 6-Phospho-D-gluconate  (cytosol)
   Genes: kguD
   Note: *JAB 02/25/14 - rewrote directionality, JCT 02/17/14 I suggest this reaction, changed to irreversible

15. Gluconokinase (rxn01275), EC 2.7.1.12
   ATP + GLCN <=> ADP + 6-Phospho-D-gluconate  (cytosol)
   Genes: gntK
   Note: *JCT 04/24/14 Duplicate gene corrected to single gene *JAB 04/05/14 - KEGG and MetaCyc seem to indicate at minimum forward direction is preferred

16. 6-phosphogluconate dehydratase (rxn01477), EC 4.2.1.12
   6-Phospho-D-gluconate => H2O + 2-Keto-3-deoxy-6-phosphogluconate  (cytosol)
   Genes: edd

17. 2-dehydro-3-deoxy-phosphogluconate aldolase (rxn03884), EC 4.1.2.14, 4.1.2.55
   2-Keto-3-deoxy-6-phosphogluconate <=> Pyruvate + Glyceraldehyde3-phosphate  (cytosol)
   Genes: kdgA or edaA

18. quinoprotein glucose dehydrogenase (rJB00278), EC 1.1.5.2
   D-Glucose [extracellular] + Ubiquinone-8 [cytosol] => Gluconolactone [extracellular] + Ubiquinol-8 [cytosol]
   Genes: gcd
   Note: *JAB 07/08/14 - turned on again to enable secondary gluconate pathway to operate (changes gene essentiality predictions), and changed Ubiquinone to Ubiquinone-8, made extracellular (really periplasmic); JAB 04/16/14 - turned off, gcd needs PQQ as cofactor, need to think about implementation (is this reaction active in P. aeru?), if active need to fix ubq geq ubq8|ubq9; JAB 01/31/14 - switched reaction directionality syntax

19. 6-phosphogluconolactonase (rxn01476), EC 3.1.1.31
   H2O + 6-phospho-D-glucono-1-5-lactone => H+ + 6-Phospho-D-gluconate  (cytosol)
   Genes: pgl

20. Glucose-6-phosphate isomerase (rxn01977), EC 5.1.3.15, 5.3.1.9
   D-glucose-6-phosphate <=> beta-D-Glucose 6-phosphate  (cytosol)
   Genes: pgi